VEZF1: innate immunity interactions
Curated in InnateDB. Organism: Homo sapiens.

- VEZF1 interacts with ELAVL1 (physical association; VEZF1 rna). anti bait coimmunoprecipitation, epithelial cell, cervical cell line, PMID 19322201